Reaction catalysed:
- 4-methoxybenzoate + AH2 + O2 = 4-hydroxybenzoate + formaldehyde + A + H2O
Rhea reactions: 4-methoxybenzoate + AH2 + O2 = 4-hydroxybenzoate + formaldehyde + A + H2O (RHEA:18613)
Cofactors recorded on its proteins: heme (2)

Swiss-Prot proteins (2 in 2 organisms):
- Rhodococcus jostii (strain RHA1): pbdA (Q0SCI3)
- Rhodopseudomonas palustris (strain ATCC BAA-98 / CGA009): cyp199a2 (Q6N8N2)

This is EC 1.14.99.15, 4-methoxybenzoate monooxygenase (O-demethylating).
Other names: 4-methoxybenzoate O-demethylase
Class: Oxidoreductases (EC 1.-.-.-) > Acting on paired donors, with incorporation or reduction of molecular oxygen. The oxygen incorporated need not be derived from O2 (EC 1.14.-.-) > Miscellaneous (EC 1.14.99.-)
Comments:
- The bacterial enzyme consists of a ferredoxin-type protein and an iron-sulfur flavoprotein (FMN).
- Also acts on 4-ethoxybenzoate, N-methyl-4-aminobenzoate and toluate.
- The fungal enzyme acts best on veratrate.
